Capuani2015 - Human Core Catabolic Network (BioModels MODEL1506170000): Glycine, Serine, and Threonine Metabolism
Organism: Homo sapiens
3 reactions.

reaction | equation | compartment | EC | gene rule | PMID
Serine production from 3pg and glutamate | 3-Phospho-D-glycerate + L-Glutamate + NAD+ + H2O => L-Serine + 2-Oxoglutarate + Phosphate + H+ + NADH | model | - | - | -
Glycine production from serine and NADP | L-Serine + H2O + 2 NADP+ => Glycine + 2 NADPH + CO2 + 2 H+ | model | - | - | -
series of lumped reactions to make cysteine from serine and metathione | L-Methionine + L-Serine + CoA + 4 ATP + NAD+ + 4 H2O => L-Cysteine + Succinyl-CoA + 4 ADP + 4 Phosphate + 4 H+ + NADH + Ammonium + Methyl_group | model | - | - | -